Organism: Homo sapiens

Regulation collected from pathway and interaction resources:
ATM (Serine-protein kinase ATM) acts on [this gene product] [SPIKE; PMID 17525332]
hsa-miR-142-3p targets the mRNA of [this gene product] [miRTarBase; PMID 23843459]
Binding partners, no direction known: CHMP4B [DIP, HINT, IntAct, Lit-BM-17; PMID 18434552, 17174262, 26866605, 28602823]; DDX24 [HPRD, SPIKE; PMID 16169070]; GRAP2 [DOMINO, HINT, IntAct, Lit-BM-17; PMID 19523899, 21179510, 33961781, 26186194]; GRB2 [HINT, IntAct, SPIKE; PMID 21179510, 33961781, 20936779]; UBAP1 [HINT, Lit-BM-17; PMID 21757351, 27839950, 26456826]

Intercellular roles and location: intracellular
NetPath pathways: Epidermal growth factor receptor (EGFR)

Target: PTPN23
Identifier: Q9H3S7
Protein name: Tyrosine-protein phosphatase non-receptor type 23